Pathway figure: In vivo gut transcriptome responses to Lactobacillus rhamnosus GG and Lactobacillus acidophilus in neonatal gnotobiotic piglets
Paper: In vivo gut transcriptome responses to Lactobacillus rhamnosus GG and Lactobacillus acidophilus in neonatal gnotobiotic piglets. Anand Kumar, et al. Gut Microbes. 2014 Mar 1;5(2):152-164. PMC4063840, F2
Text mining of the figure suggests these Homo sapiens genes: TNF, MAK, HMGB1

Caption: Figure 2. Top associated networks with their linked canonical pathways (CP) in ileum on PBCD1. In the graphical representation of a network, genes or gene products are represented as nodes, and the biological relationship between two nodes is represented as an edge (line). Human, mouse, and rat orthologs of a gene are represented as a single node in the network. The intensity of the node color indicates the degree of up- (red) or down- (green) regulation, and more confidence predicted activation (blue) or inhibition (brown) of a given gene. Edges are displayed with various labels that describe the nature of the relationship between the nodes. Both LA and LGG were associated with glucocorticoid receptor (GR) signaling canonical pathway. The connecting sky blue line indicates the associated molecules with their predicted biological status, whereas the pink lines highlight the direct relation (solid line) between the genes. Only genes that are involved in canonical pathway are shown, and indirect interactions are depicted in dashed arrows with different colors representing the predicted biological status as indicated in the legend.
